Possible Homo sapiens genes, matched automatically to the figure's text: TREM2, SYK, TNF, MYD88
Possible Mus musculus genes, matched automatically to the figure's text: Trem2, Syk, Tnf, Myd88

Caption: Signaling through TREM2/DAP12 inhibits TLR responses through the DAP12 ITAM tyrosines, Syk and Btk/Tec. A) We hypothesize that the Lyp620R variant has the capacity to dephosphorylate Syk and/or the DAP12 ITAM tyrosines, resulting in partial phosphorylation of the DAP12 ITAM and/or Syk. This causes a reduction in the function of the TREM2/DAP12 inhibitory pathway in monocytes and macrophages, thereby moderating TLR-induced NF-kB-dependent inflammatory cytokine production. B) We propose that when Lyp activity is inhibited, there is increased phosphorylation of DAP12 or increased signaling through Syk, resulting in a stronger inhibitory signal through TREM2/DAP12 and reduced IL-6 and TNF secretion. C) We propose that Lyp620W has a greater capacity to dephosphorylate DAP12 or Syk. This results in reduced DAP12 or Syk phosphorylation and a weaker inhibitory signal through TREM2/DAP12, leading to increased IL-6 and TNF secretion. Alternatively, Lyp620W may dephosphorylate a unique, distinct inhibitor than Lyp620R, thereby promoting TLR-induced IL-6 and TNF secretion.
Paper: Negative regulation of TLR signaling in myeloid cells—Implications for autoimmune diseases. Jessica A. Hamerman, et al. Immunol Rev. ;269(1):212-227. PMC4703580, F5
Pathway figure: Negative regulation of TLR signaling in myeloid cells—Implications for autoimmune diseases
